A drug

## Properties
Formula: C17H19FN2O2
Exact mass: 302.1431
Mol weight: 302.3434

## Efficacy
Antiparkinsonian, Monoamine oxidase B (MAO-B) inhibitor

## Targets
MAOB

## Pathways of the targets
Serotonergic synapse (hsa04726)
Dopaminergic synapse (hsa04728)

## Metabolism
Enzyme: MAOA; CYP3A4

## Interactions
Drug interaction

## Class
Neuropsychiatric agent
DG01568  MAO inhibitor
DG01512  Monoamine oxidase B inhibitor
DG01967  Antiparkinson agent
Metabolizing enzyme substrate
DG01633  CYP3A/CYP3A4 substrate
DG02913  CYP3A4 substrate
DG02917  MAO substrate
DG03178  MAOA substrate

The drug described above: Safinamide (USAN/INN)
KEGG drug D10158

## Classification
Anatomical Therapeutic Chemical (ATC) classification > N NERVOUS SYSTEM > N04 ANTI-PARKINSON DRUGS > N04B DOPAMINERGIC AGENTS > N04BD Monoamine oxidase B inhibitors > N04BD03 Safinamide
Drug groups > Neuropsychiatric agent > DG01568  MAO inhibitor > DG01512  Monoamine oxidase B inhibitor > DG01260  Safinamide
Drug groups > Neuropsychiatric agent > DG01967  Antiparkinson agent > DG01260  Safinamide
Drug groups > Metabolizing enzyme substrate > DG01633  CYP3A/CYP3A4 substrate > DG02913  CYP3A4 substrate > DG01260  Safinamide
Drug groups > Metabolizing enzyme substrate > DG02917  MAO substrate > DG03178  MAOA substrate > DG01260  Safinamide
Target-based classification of drugs > Enzymes > Oxidoreductases (EC1) > Amine oxidases > MAOB
Drug metabolizing enzymes and transporters [br08309.html] > Drug metabolizing enzymes

## Comment
Treatment of Parkinson's disease
ATC code: N04BD03
Chemical structure group: DG01260
Product (DG01260): D10191<JP/US>

## Cross-references
CAS: 133865-89-1
PubChem: 135626876
LigandBox: D10158
